ATG16L1
Type: protein
Organism: Homo sapiens
Identifier: Q676U5-1
Protein name: Autophagy-related protein 16-1

Curated causal relations that act on it:
1. PKA (protein family: PRKACA, PRKACG, PRKACB) destabilizes ATG16L1 by phosphorylation at Ser269 (RAATKRLsQPAGGLL).
  Evidence (PMID 31580256; in vitro): PKA phosphorylates ATG16L1α at Ser268 and ATG16L1β at Ser269, driving phosphorylation-dependent degradation of ATG16L1 protein.